CoA Biosynthesis, phosphopantothenate biosynthesis III in Methanothermobacter thermautotrophicus str. Delta H
Subsystem of Casini2022 - genome scale metabolic model (iMTD22IC) of Methanothermobacter thermautotrophicus Delta H (BioModels MODEL2211290001), a genome-scale metabolic model of Methanothermobacter thermautotrophicus str. Delta H. It holds 5 reactions and 3 genes.

- 3-Methyl-2-oxobutanoic acid, 3-methyl-2-oxobutanoate + H2O + 5,10-Methylenetetrahydromethanopterin ⇌ 2-dehydropantoate + 5,6,7,8-Tetrahydromethanopterin, tetrahydromethanopterin, THMPT in the cytosol. 3-methyl-2-oxobutanoate hydroxymethyltransferase (EC 2.1.2.11), no gene assigned.
- 2-dehydropantoate + Intracellular proton, H+_c + NADH ⇌ NAD+ + (R)-pantoate in the cytosol. 2-dehydropantoate 2-reductase (EC 1.1.1.169), no gene assigned. KEGG R02472.
- (R)-pantoate + ATP → ADP + (R)-4-Phosphopantoate, 4-phosphopantoic acid + Intracellular proton, H+_c in the cytosol. PoK: ATP:(R)-pantoate 4-phosphotransferase (EC 2.7.1.169), encoded by ISG35_02650. KEGG R09378.
- Beta-Alanine + (R)-4-Phosphopantoate, 4-phosphopantoic acid + ATP → (R)-4'-phosphopantothenate, D-4'-Phosphopantothenate + AMP + Diphosphate + 2 Intracellular proton, H+_c in the cytosol. PPS: (R)-4-phosphopantoate:beta-alanine ligase (AMP-forming) (EC 6.3.2.36), encoded by ISG35_02010. KEGG R09379.
- L-Aspartate + Intracellular proton, H+_c ⇌ Beta-Alanine + CO2 in the cytosol. MfnA: Aspartate 1-decarboxylase (EC 4.1.1.11), encoded by ISG35_05300. KEGG R00489.

Genes: ISG35_02650, ISG35_05300, ISG35_02010